Rouhimoghadam2018 - GPR30/PI3K/MAPK/STAT signaling pathway in normal and cancer cells (BioModels MODEL2002250001) (part 4 of 5)

Publication: PMID 30050469

In the current study, we aimed to simulate the GPR30/PI3K/MAPK/STAT signaling pathway in normal and cancer cells by the use of ordinary differential equation modeling. In addition, we planned to show that MAPK activation pattern is different between normal and cancer models.
Publication: Tamoxifen-Induced Apoptosis of MCF-7 Cells via GPR30/PI3K/MAPKs Interactions: Verification by ODE Modeling and RNA Sequencing. | Rouhimoghadam M, Safarian S, Carroll JS, Sheibani N, Bidkhori G | Frontiers in physiology , 1/ 2018 , Volume 9 , pages: 907 , PubMed ID: 30050469 | Department of Cell and Molecular Biology, School of Biology, College of Science, University of Tehran, Tehran, Iran. | Tamoxifen (Nolvadex) is one of the most widely used and effective therapeutic agent for breast cancer. It benefits nearly 75% of patients with estrogen receptor (ER)-positive breast cancer that receive this drug. Its effectiveness is mainly attributed to its capacity to function as an ER antagonist, blocking estrogen binding sites on the receptor, and inhibiting the proliferative action of the receptor-hormone complex. Although, tamoxifen can induce apoptosis in breast cancer cells via upregulation of pro-apoptotic factors, it can also promote uterine hyperplasia in some women. Thus, tamoxifen as a multi-functional drug could have different effects on cells based on the utilization of effective concentrations or availability of specific co-factors. Evidence that tamoxifen functions as a GPR30 (G-Protein Coupled Receptor 30) agonist activating adenylyl cyclase and EGFR (Epidermal Growth Factor Receptor) intracellular signaling networks, provides yet another means of explaining the multi-functionality of tamoxifen. Here ordinary differential equation (ODE) modeling, RNA sequencing and real time qPCR analysis were utilized to establish the necessary data for gene network mapping of tamoxifen-stimulated MCF-7 cells, which express the endogenous ER and GPR30. The gene set enrichment analysis and pathway analysis approaches were used to categorize transcriptionally upregulated genes in biological processes. Of the 2,713 genes that were significantly upregulated following a 48 h incubation with 250 μM tamoxifen, most were categorized as either growth-related or pro-apoptotic intermediates that fit into the Tp53 and/or MAPK signaling pathways. Collectively, our results display that the effects of tamoxifen on the breast cancer MCF-7 cell line are mediated by the activation of important signaling pathways including Tp53 and MAPKs to induce apoptosis.

- Function_for_r60(mwa17c895f_29d8_4977_a99f_cf9bf6216785, mwcb572fe2_c3ac_40e7_8141_da7d55fce18a, mwe09de3f0_8cef_4ce0_8060_c0a328abbb16) = mwa17c895f_29d8_4977_a99f_cf9bf6216785 * mwcb572fe2_c3ac_40e7_8141_da7d55fce18a / mwe09de3f0_8cef_4ce0_8060_c0a328abbb16
- Function_for_r61(mw9b25f809_18a1_4c14_8f4b_cf18e6d93c28, mw9d9a7d08_b19a_44f1_a806_151597049345, mwa0acc0ac_5fac_4a42_a3be_e36db44994b0, mwafd23622_952d_44b3_a437_4aa12422add7, mwe09de3f0_8cef_4ce0_8060_c0a328abbb16, mwf9e2a044_7774_400b_a74e_a111b4a21f30) = (mwafd23622_952d_44b3_a437_4aa12422add7 * mw9b25f809_18a1_4c14_8f4b_cf18e6d93c28 * mwf9e2a044_7774_400b_a74e_a111b4a21f30 - mw9d9a7d08_b19a_44f1_a806_151597049345 * mwa0acc0ac_5fac_4a42_a3be_e36db44994b0) / mwe09de3f0_8cef_4ce0_8060_c0a328abbb16
- Function_for_r62(mwa0acc0ac_5fac_4a42_a3be_e36db44994b0, mwac85fd83_4e73_43f1_9c42_01773349d50f, mwe09de3f0_8cef_4ce0_8060_c0a328abbb16) = mwac85fd83_4e73_43f1_9c42_01773349d50f * mwa0acc0ac_5fac_4a42_a3be_e36db44994b0 / mwe09de3f0_8cef_4ce0_8060_c0a328abbb16
- Function_for_r63(mwa7e3103a_6394_472c_b0f4_8ed527f68604, mwd087f76b_65dc_47f1_ba21_c43774457686, mwd23d026b_c5b7_4742_aab9_b9beb18ec9bc, mwd784228d_0cb5_468a_ac70_02d8f04b3d9c, mwe09de3f0_8cef_4ce0_8060_c0a328abbb16, mwf4c4d7a7_1498_4f6c_9d72_cd5cb012146c) = (mwd23d026b_c5b7_4742_aab9_b9beb18ec9bc * mwd784228d_0cb5_468a_ac70_02d8f04b3d9c * mwd087f76b_65dc_47f1_ba21_c43774457686 - mwf4c4d7a7_1498_4f6c_9d72_cd5cb012146c * mwa7e3103a_6394_472c_b0f4_8ed527f68604) / mwe09de3f0_8cef_4ce0_8060_c0a328abbb16
- Function_for_r64(mwa7e3103a_6394_472c_b0f4_8ed527f68604, mwe09de3f0_8cef_4ce0_8060_c0a328abbb16, mwe3e5abe4_9f92_43eb_92e4_cea771f5bf14) = mwe3e5abe4_9f92_43eb_92e4_cea771f5bf14 * mwa7e3103a_6394_472c_b0f4_8ed527f68604 / mwe09de3f0_8cef_4ce0_8060_c0a328abbb16
- Function_for_r66(mw35f5adaa_d1c0_433c_817d_76e317f4cb15, mwa617804d_95cc_4197_a39b_264a2c66b5a3, mwe09de3f0_8cef_4ce0_8060_c0a328abbb16) = mwa617804d_95cc_4197_a39b_264a2c66b5a3 * mw35f5adaa_d1c0_433c_817d_76e317f4cb15 / mwe09de3f0_8cef_4ce0_8060_c0a328abbb16
- Function_for_r65(mw254868f8_c9fb_493c_bc1d_807cc83c18e6, mw35f5adaa_d1c0_433c_817d_76e317f4cb15, mw78a41659_4abc_4614_9e83_38cbfe1c5262, mwcc894c94_0ddf_42cc_913e_cdcc4d471d94, mwd087f76b_65dc_47f1_ba21_c43774457686, mwe09de3f0_8cef_4ce0_8060_c0a328abbb16) = (mw254868f8_c9fb_493c_bc1d_807cc83c18e6 * mwcc894c94_0ddf_42cc_913e_cdcc4d471d94 * mwd087f76b_65dc_47f1_ba21_c43774457686 - mw78a41659_4abc_4614_9e83_38cbfe1c5262 * mw35f5adaa_d1c0_433c_817d_76e317f4cb15) / mwe09de3f0_8cef_4ce0_8060_c0a328abbb16
- Function_for_r67(mw54b0e5e9_710f_438e_a8d3_749c594667bc, mw5babe3d5_a9af_4dfd_ac01_35474ef64af2, mwbc2119ce_ade3_4e2a_a3bc_a29cd77adf72, mwd784228d_0cb5_468a_ac70_02d8f04b3d9c, mwe09de3f0_8cef_4ce0_8060_c0a328abbb16, mwfbda4e09_0cbb_49bc_ae69_f88b7a79ed21) = (mwbc2119ce_ade3_4e2a_a3bc_a29cd77adf72 * mwd784228d_0cb5_468a_ac70_02d8f04b3d9c * mwfbda4e09_0cbb_49bc_ae69_f88b7a79ed21 - mw54b0e5e9_710f_438e_a8d3_749c594667bc * mw5babe3d5_a9af_4dfd_ac01_35474ef64af2) / mwe09de3f0_8cef_4ce0_8060_c0a328abbb16
- Function_for_r68(mw1ddaf9f4_dcab_4dc2_a6fa_5ce85b9d7a3a, mw5babe3d5_a9af_4dfd_ac01_35474ef64af2, mwe09de3f0_8cef_4ce0_8060_c0a328abbb16) = mw1ddaf9f4_dcab_4dc2_a6fa_5ce85b9d7a3a * mw5babe3d5_a9af_4dfd_ac01_35474ef64af2 / mwe09de3f0_8cef_4ce0_8060_c0a328abbb16
- Function_for_r69(mw31261227_9cd6_4059_a0bb_04dbf4888080, mw60892818_7ef4_4f65_8003_9700a708c66c, mw6843d346_6e9f_43d5_97f6_1059f164aa16, mwd784228d_0cb5_468a_ac70_02d8f04b3d9c, mwe09de3f0_8cef_4ce0_8060_c0a328abbb16, mwf8cc7834_bf4f_4ccd_8235_d0890badf0f6) = (mw60892818_7ef4_4f65_8003_9700a708c66c * mwd784228d_0cb5_468a_ac70_02d8f04b3d9c * mwf8cc7834_bf4f_4ccd_8235_d0890badf0f6 - mw6843d346_6e9f_43d5_97f6_1059f164aa16 * mw31261227_9cd6_4059_a0bb_04dbf4888080) / mwe09de3f0_8cef_4ce0_8060_c0a328abbb16
- Function_for_r70(mw31261227_9cd6_4059_a0bb_04dbf4888080, mwdaa378da_64fe_4ea4_b79d_c25733837b9f, mwe09de3f0_8cef_4ce0_8060_c0a328abbb16) = mwdaa378da_64fe_4ea4_b79d_c25733837b9f * mw31261227_9cd6_4059_a0bb_04dbf4888080 / mwe09de3f0_8cef_4ce0_8060_c0a328abbb16
- Function_for_r71(mw31ac308f_da36_4f73_830f_67f3e5b945d9, mw3f5e2165_9bb6_4ac3_992e_50943dd2ea05, mwe09de3f0_8cef_4ce0_8060_c0a328abbb16) = mw3f5e2165_9bb6_4ac3_992e_50943dd2ea05 * mw31ac308f_da36_4f73_830f_67f3e5b945d9 / mwe09de3f0_8cef_4ce0_8060_c0a328abbb16
- Function_for_r72(mw0a0ca6ba_cb28_44c7_a0c0_1593cb720966, mwe09de3f0_8cef_4ce0_8060_c0a328abbb16, mwe49ede89_014e_40f2_acfd_0d1a0cd11fe7) = mwe49ede89_014e_40f2_acfd_0d1a0cd11fe7 * mw0a0ca6ba_cb28_44c7_a0c0_1593cb720966 / mwe09de3f0_8cef_4ce0_8060_c0a328abbb16
- Function_for_r73(mw19122f7d_f92e_4dc0_922f_6b681db65b0b, mw90873203_7a5d_4fca_a789_5e989ff0c999, mw92d81b3b_fa59_4637_8540_8cb8482490d9, mwb1bc2058_e6d8_4680_9e6c_d27bb366cde0, mwe09de3f0_8cef_4ce0_8060_c0a328abbb16, mwfbda4e09_0cbb_49bc_ae69_f88b7a79ed21) = (mw90873203_7a5d_4fca_a789_5e989ff0c999 * mwfbda4e09_0cbb_49bc_ae69_f88b7a79ed21 * mw19122f7d_f92e_4dc0_922f_6b681db65b0b - mw92d81b3b_fa59_4637_8540_8cb8482490d9 * mwb1bc2058_e6d8_4680_9e6c_d27bb366cde0) / mwe09de3f0_8cef_4ce0_8060_c0a328abbb16
- Function_for_r74(mw06b8aada_c92a_48eb_8ee7_af3778cfe62f, mw1351daea_68be_404a_b7b0_105920ff3371, mwb1bc2058_e6d8_4680_9e6c_d27bb366cde0, mwb2366216_0b3c_4f28_8303_fec92c68dd57, mwcc2a950d_261b_4fd7_9c08_9f3c194ba09d, mwe09de3f0_8cef_4ce0_8060_c0a328abbb16) = (mwcc2a950d_261b_4fd7_9c08_9f3c194ba09d * mwb1bc2058_e6d8_4680_9e6c_d27bb366cde0 * mwb2366216_0b3c_4f28_8303_fec92c68dd57 - mw1351daea_68be_404a_b7b0_105920ff3371 * mw06b8aada_c92a_48eb_8ee7_af3778cfe62f) / mwe09de3f0_8cef_4ce0_8060_c0a328abbb16
- Function_for_r75(mw06b8aada_c92a_48eb_8ee7_af3778cfe62f, mwc6b3c76f_af7b_488c_8751_28f1d9ab90a1, mwe09de3f0_8cef_4ce0_8060_c0a328abbb16) = mwc6b3c76f_af7b_488c_8751_28f1d9ab90a1 * mw06b8aada_c92a_48eb_8ee7_af3778cfe62f / mwe09de3f0_8cef_4ce0_8060_c0a328abbb16
- Function_for_r76(mw19122f7d_f92e_4dc0_922f_6b681db65b0b, mw481cd12b_61ba_44e5_93bf_8b88c6c4a4e7, mw587125c7_6092_4627_9cdd_2415b77a8307, mwe09de3f0_8cef_4ce0_8060_c0a328abbb16, mwf8cc7834_bf4f_4ccd_8235_d0890badf0f6, mwf9c81339_e73a_45b5_a714_0854b718d44f) = (mwf9c81339_e73a_45b5_a714_0854b718d44f * mwf8cc7834_bf4f_4ccd_8235_d0890badf0f6 * mw19122f7d_f92e_4dc0_922f_6b681db65b0b - mw587125c7_6092_4627_9cdd_2415b77a8307 * mw481cd12b_61ba_44e5_93bf_8b88c6c4a4e7) / mwe09de3f0_8cef_4ce0_8060_c0a328abbb16
- Function_for_r77(mw1d5948e7_5504_4224_9d71_227911b4f1ee, mw481cd12b_61ba_44e5_93bf_8b88c6c4a4e7, mwa575cf96_3d57_4222_ac71_bd17006ef035, mwb2366216_0b3c_4f28_8303_fec92c68dd57, mwe09de3f0_8cef_4ce0_8060_c0a328abbb16, mwf7658bc6_acb6_411e_ae2c_9d8de7738d5f) = (mwa575cf96_3d57_4222_ac71_bd17006ef035 * mw481cd12b_61ba_44e5_93bf_8b88c6c4a4e7 * mwb2366216_0b3c_4f28_8303_fec92c68dd57 - mwf7658bc6_acb6_411e_ae2c_9d8de7738d5f * mw1d5948e7_5504_4224_9d71_227911b4f1ee) / mwe09de3f0_8cef_4ce0_8060_c0a328abbb16
- Function_for_r78(mw1d5948e7_5504_4224_9d71_227911b4f1ee, mwa137184a_0eb0_4bcb_971c_8e19231b2c07, mwe09de3f0_8cef_4ce0_8060_c0a328abbb16) = mwa137184a_0eb0_4bcb_971c_8e19231b2c07 * mw1d5948e7_5504_4224_9d71_227911b4f1ee / mwe09de3f0_8cef_4ce0_8060_c0a328abbb16
- Function_for_r79(mw19122f7d_f92e_4dc0_922f_6b681db65b0b, mw97b9ab43_02ae_4e42_a524_6b781633a255, mwbfcf6773_1915_432c_b1d2_1f246094cc74, mwe09de3f0_8cef_4ce0_8060_c0a328abbb16, mwec1b368b_8f73_47eb_9636_9956389836eb, mwfa680314_051c_4b10_afc9_7e7fbee49e3f) = (mwfa680314_051c_4b10_afc9_7e7fbee49e3f * mwbfcf6773_1915_432c_b1d2_1f246094cc74 * mw19122f7d_f92e_4dc0_922f_6b681db65b0b - mw97b9ab43_02ae_4e42_a524_6b781633a255 * mwec1b368b_8f73_47eb_9636_9956389836eb) / mwe09de3f0_8cef_4ce0_8060_c0a328abbb16
- Function_for_r80(mw56f1be7e_e303_4a72_be17_5bd08e3eb1f2, mwa455ec7e_1a12_4659_95a2_a5695d09ca60, mwb2366216_0b3c_4f28_8303_fec92c68dd57, mwcc0d3fcd_9b9e_4390_b588_e57b57d89d22, mwe09de3f0_8cef_4ce0_8060_c0a328abbb16, mwec1b368b_8f73_47eb_9636_9956389836eb) = (mwcc0d3fcd_9b9e_4390_b588_e57b57d89d22 * mwec1b368b_8f73_47eb_9636_9956389836eb * mwb2366216_0b3c_4f28_8303_fec92c68dd57 - mw56f1be7e_e303_4a72_be17_5bd08e3eb1f2 * mwa455ec7e_1a12_4659_95a2_a5695d09ca60) / mwe09de3f0_8cef_4ce0_8060_c0a328abbb16
- Function_for_r81(mw1decb177_5075_41f3_a348_ca13b8f4497e, mwa455ec7e_1a12_4659_95a2_a5695d09ca60, mwe09de3f0_8cef_4ce0_8060_c0a328abbb16) = mw1decb177_5075_41f3_a348_ca13b8f4497e * mwa455ec7e_1a12_4659_95a2_a5695d09ca60 / mwe09de3f0_8cef_4ce0_8060_c0a328abbb16
- Function_for_r28(mwbfcf6773_1915_432c_b1d2_1f246094cc74, mwc585e0e4_b7e7_4290_8a6d_10fcd9759a2d, mwd9462e5b_a272_4b66_ab66_fde9266b1a43, mwe09de3f0_8cef_4ce0_8060_c0a328abbb16, mwf430a579_ecbf_48ba_80c2_06e455808f2a, mwf44d37d0_fe7f_4e47_bf10_1e734fbc3391) = (mwc585e0e4_b7e7_4290_8a6d_10fcd9759a2d * mwbfcf6773_1915_432c_b1d2_1f246094cc74 * mwf430a579_ecbf_48ba_80c2_06e455808f2a - mwf44d37d0_fe7f_4e47_bf10_1e734fbc3391 * mwd9462e5b_a272_4b66_ab66_fde9266b1a43) / mwe09de3f0_8cef_4ce0_8060_c0a328abbb16
- Function_for_r29(mw371642bb_3836_4ded_93a5_68fa9b464896, mw3d564c3c_aa54_4c16_90be_662cfcbf8bc8, mw925b938a_fe73_4664_ba6f_e72e57780891, mwd9462e5b_a272_4b66_ab66_fde9266b1a43, mwe09de3f0_8cef_4ce0_8060_c0a328abbb16, mwe57c3282_5935_405c_8c0b_7fadb7a5de17) = (mw3d564c3c_aa54_4c16_90be_662cfcbf8bc8 * mwd9462e5b_a272_4b66_ab66_fde9266b1a43 * mwe57c3282_5935_405c_8c0b_7fadb7a5de17 - mw371642bb_3836_4ded_93a5_68fa9b464896 * mw925b938a_fe73_4664_ba6f_e72e57780891) / mwe09de3f0_8cef_4ce0_8060_c0a328abbb16
- Function_for_r30(mw736e4a7b_4a25_4d32_b96b_b088e3bd41e7, mw925b938a_fe73_4664_ba6f_e72e57780891, mwe09de3f0_8cef_4ce0_8060_c0a328abbb16) = mw736e4a7b_4a25_4d32_b96b_b088e3bd41e7 * mw925b938a_fe73_4664_ba6f_e72e57780891 / mwe09de3f0_8cef_4ce0_8060_c0a328abbb16
- Function_for_r31(mw084cd67b_f328_48a7_8e16_1d6256c8c137, mw43f177dc_f522_4dd1_b8e5_21b2b8fdfdba, mw9dcaa655_a755_426e_a3fa_1ad7c3c45575, mwd9462e5b_a272_4b66_ab66_fde9266b1a43, mwe09de3f0_8cef_4ce0_8060_c0a328abbb16, mwf8cc7834_bf4f_4ccd_8235_d0890badf0f6) = (mw084cd67b_f328_48a7_8e16_1d6256c8c137 * mwd9462e5b_a272_4b66_ab66_fde9266b1a43 * mw9dcaa655_a755_426e_a3fa_1ad7c3c45575 - mw43f177dc_f522_4dd1_b8e5_21b2b8fdfdba * mwf8cc7834_bf4f_4ccd_8235_d0890badf0f6) / mwe09de3f0_8cef_4ce0_8060_c0a328abbb16
- Function_for_r32(mw1093b3af_1864_4ba3_a541_6009a9921282, mwb9547c37_09b7_4258_95ab_8039d4088298, mwbfcf6773_1915_432c_b1d2_1f246094cc74, mwe09de3f0_8cef_4ce0_8060_c0a328abbb16, mwf8cc7834_bf4f_4ccd_8235_d0890badf0f6, mwfa6a58ab_0ca5_4c05_92b0_870593ac135d) = (mwfa6a58ab_0ca5_4c05_92b0_870593ac135d * mwbfcf6773_1915_432c_b1d2_1f246094cc74 * mw1093b3af_1864_4ba3_a541_6009a9921282 - mwb9547c37_09b7_4258_95ab_8039d4088298 * mwf8cc7834_bf4f_4ccd_8235_d0890badf0f6) / mwe09de3f0_8cef_4ce0_8060_c0a328abbb16
- Function_for_r35(mw2dfc8a19_1792_4e12_af38_8bfbda31a577, mw7e09242b_bd80_4af0_90c8_e0cddace89fe, mw8f5a7b5c_ca4c_4a4c_85b1_e5d640c426bf, mwe09de3f0_8cef_4ce0_8060_c0a328abbb16, mwf40d6176_abfc_4a30_886f_83a19fcffc48, mwfbda4e09_0cbb_49bc_ae69_f88b7a79ed21) = (mw7e09242b_bd80_4af0_90c8_e0cddace89fe * mwfbda4e09_0cbb_49bc_ae69_f88b7a79ed21 * mw8f5a7b5c_ca4c_4a4c_85b1_e5d640c426bf - mw2dfc8a19_1792_4e12_af38_8bfbda31a577 * mwf40d6176_abfc_4a30_886f_83a19fcffc48) / mwe09de3f0_8cef_4ce0_8060_c0a328abbb16
- Function_for_r39(mw553c0b3c_af7f_4309_8c61_0f1e2c32347c, mwa54a9c38_c98b_45e5_8432_4119fb777e44, mwe09de3f0_8cef_4ce0_8060_c0a328abbb16) = mw553c0b3c_af7f_4309_8c61_0f1e2c32347c * mwa54a9c38_c98b_45e5_8432_4119fb777e44 / mwe09de3f0_8cef_4ce0_8060_c0a328abbb16
- Function_for_r36(mwe09de3f0_8cef_4ce0_8060_c0a328abbb16, mwf40d6176_abfc_4a30_886f_83a19fcffc48, mwfc146e94_8070_4727_8416_fb55829068cb) = mwfc146e94_8070_4727_8416_fb55829068cb * mwf40d6176_abfc_4a30_886f_83a19fcffc48 / mwe09de3f0_8cef_4ce0_8060_c0a328abbb16
- Function_for_r38(mw26688d02_8ab9_4123_89c4_022b981cb72c, mw28464aad_8013_4a23_ae09_a406954859a6, mwe09de3f0_8cef_4ce0_8060_c0a328abbb16) = mw26688d02_8ab9_4123_89c4_022b981cb72c * mw28464aad_8013_4a23_ae09_a406954859a6 / mwe09de3f0_8cef_4ce0_8060_c0a328abbb16
- Function_for_r37(mw28464aad_8013_4a23_ae09_a406954859a6, mw5639395a_a5cd_46dd_81b8_30fe72400a2e, mw8f5a7b5c_ca4c_4a4c_85b1_e5d640c426bf, mw9cc637fe_d9ca_47d2_a4dc_66009d458094, mwe09de3f0_8cef_4ce0_8060_c0a328abbb16, mwf8cc7834_bf4f_4ccd_8235_d0890badf0f6) = (mw5639395a_a5cd_46dd_81b8_30fe72400a2e * mwf8cc7834_bf4f_4ccd_8235_d0890badf0f6 * mw8f5a7b5c_ca4c_4a4c_85b1_e5d640c426bf - mw9cc637fe_d9ca_47d2_a4dc_66009d458094 * mw28464aad_8013_4a23_ae09_a406954859a6) / mwe09de3f0_8cef_4ce0_8060_c0a328abbb16
- Function_for_r40(mw19173345_925d_427b_8658_add0978e5931, mw7cff9a0e_094d_498e_bf7f_7b162c61d63a, mw9f6790d7_19ce_41d9_b4de_a1658c047501, mwa54a9c38_c98b_45e5_8432_4119fb777e44, mwdf82303e_323f_4c51_a858_56a59233cd98, mwe09de3f0_8cef_4ce0_8060_c0a328abbb16) = (mw19173345_925d_427b_8658_add0978e5931 * mwa54a9c38_c98b_45e5_8432_4119fb777e44 * mw7cff9a0e_094d_498e_bf7f_7b162c61d63a - mw9f6790d7_19ce_41d9_b4de_a1658c047501 * mwdf82303e_323f_4c51_a858_56a59233cd98) / mwe09de3f0_8cef_4ce0_8060_c0a328abbb16
- Function_for_r41(mw23e16d40_acbb_4658_a336_be5d0b0dd86a, mwdf82303e_323f_4c51_a858_56a59233cd98, mwe09de3f0_8cef_4ce0_8060_c0a328abbb16) = mw23e16d40_acbb_4658_a336_be5d0b0dd86a * mwdf82303e_323f_4c51_a858_56a59233cd98 / mwe09de3f0_8cef_4ce0_8060_c0a328abbb16
- Function_for_r42(mw0b6eb5f7_b133_4b3d_bf15_9fd6c2e9332d, mw10c97b8e_72aa_4f56_b3b9_c94baad7e213, mw7cff9a0e_094d_498e_bf7f_7b162c61d63a, mwbfcf6773_1915_432c_b1d2_1f246094cc74, mwd39388fd_4f85_4d1c_b2a3_37857c595a2d, mwe09de3f0_8cef_4ce0_8060_c0a328abbb16) = (mw10c97b8e_72aa_4f56_b3b9_c94baad7e213 * mwbfcf6773_1915_432c_b1d2_1f246094cc74 * mw7cff9a0e_094d_498e_bf7f_7b162c61d63a - mw0b6eb5f7_b133_4b3d_bf15_9fd6c2e9332d * mwd39388fd_4f85_4d1c_b2a3_37857c595a2d) / mwe09de3f0_8cef_4ce0_8060_c0a328abbb16
- Function_for_r43(mwa54a9c38_c98b_45e5_8432_4119fb777e44, mwcf964aba_9db6_46c5_b687_beafc5d89169, mwd39388fd_4f85_4d1c_b2a3_37857c595a2d, mwd7bf31ba_b05c_4c45_bb2f_6a2468a2a507, mwe09de3f0_8cef_4ce0_8060_c0a328abbb16, mwe483687f_b591_4c42_9abc_7ea9f47470bf) = (mwe483687f_b591_4c42_9abc_7ea9f47470bf * mwd39388fd_4f85_4d1c_b2a3_37857c595a2d * mwa54a9c38_c98b_45e5_8432_4119fb777e44 - mwcf964aba_9db6_46c5_b687_beafc5d89169 * mwd7bf31ba_b05c_4c45_bb2f_6a2468a2a507) / mwe09de3f0_8cef_4ce0_8060_c0a328abbb16
- Function_for_r82(mw001b8124_b461_482a_8c8e_30bffc6718f7, mw0dc4e5eb_4366_4799_bebc_cfcffe5c06f5, mw2ba1db9a_4483_44fa_a3a2_b4a5ea66898c, mw40eca7d6_80b2_4926_9c2f_330422db0814, mwbfcf6773_1915_432c_b1d2_1f246094cc74, mwe09de3f0_8cef_4ce0_8060_c0a328abbb16) = (mw001b8124_b461_482a_8c8e_30bffc6718f7 * mwbfcf6773_1915_432c_b1d2_1f246094cc74 * mw2ba1db9a_4483_44fa_a3a2_b4a5ea66898c - mw40eca7d6_80b2_4926_9c2f_330422db0814 * mw0dc4e5eb_4366_4799_bebc_cfcffe5c06f5) / mwe09de3f0_8cef_4ce0_8060_c0a328abbb16
- Function_for_r83(mw0dc4e5eb_4366_4799_bebc_cfcffe5c06f5, mw1e591998_65c0_484e_8a3b_537a38d94de1, mw91a84697_3231_4fa6_b6ff_d69ee86056dc, mwe09de3f0_8cef_4ce0_8060_c0a328abbb16, mwf3d00ca5_89dc_4693_92ec_a47db8150144) = (mwf3d00ca5_89dc_4693_92ec_a47db8150144 * mw0dc4e5eb_4366_4799_bebc_cfcffe5c06f5 - mw91a84697_3231_4fa6_b6ff_d69ee86056dc * mw1e591998_65c0_484e_8a3b_537a38d94de1) / mwe09de3f0_8cef_4ce0_8060_c0a328abbb16
- Function_for_129(mwc3426c7e_3452_4507_9189_4b83ab147bdd, mwd32d108b_49c2_4df2_9b67_d6c6b84f54b9, mwe09de3f0_8cef_4ce0_8060_c0a328abbb16) = mwc3426c7e_3452_4507_9189_4b83ab147bdd * mwd32d108b_49c2_4df2_9b67_d6c6b84f54b9 / mwe09de3f0_8cef_4ce0_8060_c0a328abbb16
- Function_for_132(mw1af64e9c_72b1_4ffe_b0b6_88adfa151d71, mw602508d1_532b_404f_b2ba_47377317e397, mwe09de3f0_8cef_4ce0_8060_c0a328abbb16) = mw1af64e9c_72b1_4ffe_b0b6_88adfa151d71 * mw602508d1_532b_404f_b2ba_47377317e397 / mwe09de3f0_8cef_4ce0_8060_c0a328abbb16
- Function_for_133(mw2f7b55f2_f7c0_40e4_8d39_ef56ea4b4a79, mw618aff5b_59d6_4174_ab14_30355d0f2dd7, mwe09de3f0_8cef_4ce0_8060_c0a328abbb16, mwf09b936b_deb2_4ab7_aee6_499f49ac3d44) = mw2f7b55f2_f7c0_40e4_8d39_ef56ea4b4a79 * mwf09b936b_deb2_4ab7_aee6_499f49ac3d44 * mw618aff5b_59d6_4174_ab14_30355d0f2dd7 / mwe09de3f0_8cef_4ce0_8060_c0a328abbb16
- Function_for_134(mw68b2dbb5_33c4_4d37_87bd_af49affcd7c4, mw831b73ec_b93b_4542_aa6b_e1afdbe43666, mwe09de3f0_8cef_4ce0_8060_c0a328abbb16, mwf09b936b_deb2_4ab7_aee6_499f49ac3d44) = mw831b73ec_b93b_4542_aa6b_e1afdbe43666 * mwf09b936b_deb2_4ab7_aee6_499f49ac3d44 * mw68b2dbb5_33c4_4d37_87bd_af49affcd7c4 / mwe09de3f0_8cef_4ce0_8060_c0a328abbb16
- Function_for_135(mwc31f2325_ac9f_4d11_aab7_ec9a08a25c81, mwdd72b3ef_9e65_4f31_8b8a_11dde22f1e23, mwe09de3f0_8cef_4ce0_8060_c0a328abbb16, mwfc1607af_2d9a_4c97_ba63_ba1945921a9f) = mwfc1607af_2d9a_4c97_ba63_ba1945921a9f * mwc31f2325_ac9f_4d11_aab7_ec9a08a25c81 * mwdd72b3ef_9e65_4f31_8b8a_11dde22f1e23 / mwe09de3f0_8cef_4ce0_8060_c0a328abbb16
- Function_for_136(mwc429219c_2e84_4c96_a89f_bd445c181476, mwc9d7062a_3ba9_4ef5_b240_ffde9e734bee, mwe09de3f0_8cef_4ce0_8060_c0a328abbb16) = mwc9d7062a_3ba9_4ef5_b240_ffde9e734bee * mwc429219c_2e84_4c96_a89f_bd445c181476 / mwe09de3f0_8cef_4ce0_8060_c0a328abbb16
- Function_for_137(mwabe7d224_f033_40ad_9c6c_65127337acd0, mwc429219c_2e84_4c96_a89f_bd445c181476, mwe09de3f0_8cef_4ce0_8060_c0a328abbb16) = mwabe7d224_f033_40ad_9c6c_65127337acd0 * mwc429219c_2e84_4c96_a89f_bd445c181476 / mwe09de3f0_8cef_4ce0_8060_c0a328abbb16
- Function_for_r123(mw9cafad09_6002_46e1_8336_bb91c3716d70, mwd7f41594_8377_4e2e_9528_45d5a82ffdb4, mwe09de3f0_8cef_4ce0_8060_c0a328abbb16) = mw9cafad09_6002_46e1_8336_bb91c3716d70 * mwd7f41594_8377_4e2e_9528_45d5a82ffdb4 / mwe09de3f0_8cef_4ce0_8060_c0a328abbb16
- Function_for_130(mw2dc63915_aab9_4f60_82cd_a4a69701dbb3, mw3b221c57_3dac_4a3b_b79a_c491a07e3dca, mwa024ec85_30a3_4fa9_be7c_71e99ce7d814, mwe09de3f0_8cef_4ce0_8060_c0a328abbb16, mwf09b936b_deb2_4ab7_aee6_499f49ac3d44, mwf8350955_cda9_4ecf_bd1e_f71c4ab8ace8) = (mwf8350955_cda9_4ecf_bd1e_f71c4ab8ace8 * mw2dc63915_aab9_4f60_82cd_a4a69701dbb3 * mwa024ec85_30a3_4fa9_be7c_71e99ce7d814 - mw3b221c57_3dac_4a3b_b79a_c491a07e3dca * mwf09b936b_deb2_4ab7_aee6_499f49ac3d44) / mwe09de3f0_8cef_4ce0_8060_c0a328abbb16
- Function_for_131(mw431b7716_d0e4_48bf_a4ed_854156c2c84f, mw618aff5b_59d6_4174_ab14_30355d0f2dd7, mwe09de3f0_8cef_4ce0_8060_c0a328abbb16) = mw431b7716_d0e4_48bf_a4ed_854156c2c84f * mw618aff5b_59d6_4174_ab14_30355d0f2dd7 / mwe09de3f0_8cef_4ce0_8060_c0a328abbb16
- Function_for_r1(mw53c64fd3_9a1c_4947_a734_74a73554964c, mw575f7f49_3663_47f1_b492_5b92c1c4345d, mw7eacabf9_d68c_491a_aba2_ec0809a8ecc8, mw93907b2d_53db_4080_9e3f_3eb304441ab9, mwe09de3f0_8cef_4ce0_8060_c0a328abbb16, mwe2fff28d_182c_4a1c_9882_f17774c0958a) = (mw575f7f49_3663_47f1_b492_5b92c1c4345d * mwe2fff28d_182c_4a1c_9882_f17774c0958a * mw93907b2d_53db_4080_9e3f_3eb304441ab9 - mw53c64fd3_9a1c_4947_a734_74a73554964c * mw7eacabf9_d68c_491a_aba2_ec0809a8ecc8) / mwe09de3f0_8cef_4ce0_8060_c0a328abbb16
- Function_for_r3(mw6b97a1ec_2cba_4bce_96f7_ec1d0fa2d16c, mwa8f2e7b2_0927_4ab4_a817_dddc43bb4fa3, mwe09de3f0_8cef_4ce0_8060_c0a328abbb16) = mw6b97a1ec_2cba_4bce_96f7_ec1d0fa2d16c * mwa8f2e7b2_0927_4ab4_a817_dddc43bb4fa3 / mwe09de3f0_8cef_4ce0_8060_c0a328abbb16
- Function_for_r8(mw3c2e1b43_29ca_491a_93e9_c723a993d6fb, mw5198d3c2_879c_4f0d_b4f8_cd40efe0b1cf, mw880a5942_7549_4466_bd19_0e1768a3a533, mwbfcf6773_1915_432c_b1d2_1f246094cc74, mwe09de3f0_8cef_4ce0_8060_c0a328abbb16, mwf1697f55_a3f4_4fb6_ae1d_f96f09ad1daa) = (mwf1697f55_a3f4_4fb6_ae1d_f96f09ad1daa * mwbfcf6773_1915_432c_b1d2_1f246094cc74 * mw3c2e1b43_29ca_491a_93e9_c723a993d6fb - mw880a5942_7549_4466_bd19_0e1768a3a533 * mw5198d3c2_879c_4f0d_b4f8_cd40efe0b1cf) / mwe09de3f0_8cef_4ce0_8060_c0a328abbb16
- Function_for_128(mw2c47ae3f_06d9_40ec_a252_535db0ae5caa, mw2e0b4751_7227_4815_bf6f_fa5e2370b1d3, mwa8eec8e9_74b9_4afc_b6db_1116fe48e858, mwb2366216_0b3c_4f28_8303_fec92c68dd57, mwd32d108b_49c2_4df2_9b67_d6c6b84f54b9, mwe09de3f0_8cef_4ce0_8060_c0a328abbb16) = (mw2e0b4751_7227_4815_bf6f_fa5e2370b1d3 * mw2c47ae3f_06d9_40ec_a252_535db0ae5caa * mwb2366216_0b3c_4f28_8303_fec92c68dd57 - mwa8eec8e9_74b9_4afc_b6db_1116fe48e858 * mwd32d108b_49c2_4df2_9b67_d6c6b84f54b9) / mwe09de3f0_8cef_4ce0_8060_c0a328abbb16
- Function_for_r2(mw7eacabf9_d68c_491a_aba2_ec0809a8ecc8, mw8cfaf07f_dabe_45de_93cc_ef2c7fd31104, mwa8f2e7b2_0927_4ab4_a817_dddc43bb4fa3, mwab52aceb_4b19_4317_b2da_97ccbb973dab, mwe09de3f0_8cef_4ce0_8060_c0a328abbb16) = (mw8cfaf07f_dabe_45de_93cc_ef2c7fd31104 * mw7eacabf9_d68c_491a_aba2_ec0809a8ecc8 * mw7eacabf9_d68c_491a_aba2_ec0809a8ecc8 - mwab52aceb_4b19_4317_b2da_97ccbb973dab * mwa8f2e7b2_0927_4ab4_a817_dddc43bb4fa3) / mwe09de3f0_8cef_4ce0_8060_c0a328abbb16
- Function_for_r6(mw7e889122_d26c_4d09_bae4_d313b992dc8e, mw954e8fcb_ac0a_459d_8878_f19080208a17, mwbfcf6773_1915_432c_b1d2_1f246094cc74, mwe09de3f0_8cef_4ce0_8060_c0a328abbb16, mwe57c3282_5935_405c_8c0b_7fadb7a5de17, mwff6f49f7_268a_4f08_8d36_3ad8449d7472) = (mw7e889122_d26c_4d09_bae4_d313b992dc8e * mwbfcf6773_1915_432c_b1d2_1f246094cc74 * mwe57c3282_5935_405c_8c0b_7fadb7a5de17 - mwff6f49f7_268a_4f08_8d36_3ad8449d7472 * mw954e8fcb_ac0a_459d_8878_f19080208a17) / mwe09de3f0_8cef_4ce0_8060_c0a328abbb16
- Function_for_r9(mw5198d3c2_879c_4f0d_b4f8_cd40efe0b1cf, mwe09de3f0_8cef_4ce0_8060_c0a328abbb16, mwe645e76e_bb00_4c22_b25e_a2e77a6aada2) = mwe645e76e_bb00_4c22_b25e_a2e77a6aada2 * mw5198d3c2_879c_4f0d_b4f8_cd40efe0b1cf / mwe09de3f0_8cef_4ce0_8060_c0a328abbb16
- Function_for_r7(mw954e8fcb_ac0a_459d_8878_f19080208a17, mwb0744746_88a2_488e_a483_266747a044c6, mwe09de3f0_8cef_4ce0_8060_c0a328abbb16) = mwb0744746_88a2_488e_a483_266747a044c6 * mw954e8fcb_ac0a_459d_8878_f19080208a17 / mwe09de3f0_8cef_4ce0_8060_c0a328abbb16
- Function_for_r10(mw9e24066c_51a5_4c7a_af7c_4656155a4eb0, mwa0349407_8187_48fc_9e94_5698ccc4e06d, mwa98802cb_c977_4fe0_9e67_5000904c2c36, mwab1ef4d4_2acc_4fa2_b07c_fac51fb7bfaf, mwbfcf6773_1915_432c_b1d2_1f246094cc74, mwe09de3f0_8cef_4ce0_8060_c0a328abbb16) = (mw9e24066c_51a5_4c7a_af7c_4656155a4eb0 * mwa98802cb_c977_4fe0_9e67_5000904c2c36 - mwab1ef4d4_2acc_4fa2_b07c_fac51fb7bfaf * mwbfcf6773_1915_432c_b1d2_1f246094cc74 * mwa0349407_8187_48fc_9e94_5698ccc4e06d) / mwe09de3f0_8cef_4ce0_8060_c0a328abbb16
- Function_for_r11(mw0f1d282f_1c6b_455c_8254_3760632c6ecc, mwa0349407_8187_48fc_9e94_5698ccc4e06d, mwc4824ff0_2b51_4d66_ad48_1145f670a6e1, mwe09de3f0_8cef_4ce0_8060_c0a328abbb16, mwe57c3282_5935_405c_8c0b_7fadb7a5de17, mwf9999977_6f0e_4e35_9b73_75587f3448e9) = (mwc4824ff0_2b51_4d66_ad48_1145f670a6e1 * mwa0349407_8187_48fc_9e94_5698ccc4e06d * mwe57c3282_5935_405c_8c0b_7fadb7a5de17 - mw0f1d282f_1c6b_455c_8254_3760632c6ecc * mwf9999977_6f0e_4e35_9b73_75587f3448e9) / mwe09de3f0_8cef_4ce0_8060_c0a328abbb16
- Function_for_r12(mw0aa92e25_f9aa_461e_92b8_23b1b5b3ab92, mwe09de3f0_8cef_4ce0_8060_c0a328abbb16, mwf9999977_6f0e_4e35_9b73_75587f3448e9) = mw0aa92e25_f9aa_461e_92b8_23b1b5b3ab92 * mwf9999977_6f0e_4e35_9b73_75587f3448e9 / mwe09de3f0_8cef_4ce0_8060_c0a328abbb16
- Function_for_r13(mw2a4ed8a2_fce4_44a4_adb9_edc24a06b4e1, mwa0349407_8187_48fc_9e94_5698ccc4e06d, mwe09de3f0_8cef_4ce0_8060_c0a328abbb16) = mw2a4ed8a2_fce4_44a4_adb9_edc24a06b4e1 * mwa0349407_8187_48fc_9e94_5698ccc4e06d / mwe09de3f0_8cef_4ce0_8060_c0a328abbb16
- Function_for_r18(mw504578d8_96c3_471f_8a7e_8c14e7535d3d, mwa18578d7_236f_4939_baca_52259e38fe15, mwa98802cb_c977_4fe0_9e67_5000904c2c36, mwe09de3f0_8cef_4ce0_8060_c0a328abbb16, mwe879a9ac_4b8d_4c9a_a157_a3751761cf63, mwf430a579_ecbf_48ba_80c2_06e455808f2a) = (mwe879a9ac_4b8d_4c9a_a157_a3751761cf63 * mwa98802cb_c977_4fe0_9e67_5000904c2c36 * mwf430a579_ecbf_48ba_80c2_06e455808f2a - mwa18578d7_236f_4939_baca_52259e38fe15 * mw504578d8_96c3_471f_8a7e_8c14e7535d3d) / mwe09de3f0_8cef_4ce0_8060_c0a328abbb16
- Function_for_138(mwa25d4933_7b2c_4b1a_a09f_d4f53261d02f, mwc31f2325_ac9f_4d11_aab7_ec9a08a25c81, mwcab46db6_db79_45e5_80d6_576aa8cded3f, mwe09de3f0_8cef_4ce0_8060_c0a328abbb16) = mwa25d4933_7b2c_4b1a_a09f_d4f53261d02f * mwc31f2325_ac9f_4d11_aab7_ec9a08a25c81 * mwcab46db6_db79_45e5_80d6_576aa8cded3f / mwe09de3f0_8cef_4ce0_8060_c0a328abbb16